iAM_Pb448: Thiamine metabolism
Organism: Plasmodium berghei
2 reactions and 2 genes.
The model file names no subsystems; reactions are grouped by the subsystem or pathway that their identifiers have in BiGG, VMH, KEGG or MetaCyc, so a group may be only a fragment of its pathway.

1. Thiamin phosphatase, EC 3.1.3.2
   H2O + Thiamin monophosphate → Phosphate + Thiamin  (cytosol)
   Genes: PBANKA_142130

2. Thiamine diphosphokinase, EC 2.7.6.2
   ATP + Thiamin → AMP + H+ + Thiamine diphosphate  (cytosol)
   Genes: PBANKA_082520

Genes: PBANKA_082520, PBANKA_142130